ZENTELLA_GA_1H_UP
Arabidopsis thaliana, PlantGSEA

Up-GA-Responsive Genes 1h in the atGenExpress Dataset (Table S2 PubmedID:17933900)

Bioactive gibberellins (GAs) are phytohormones that regulate growth and development throughout the life cycle of plants. DELLA proteins are conserved growth repressors that modulate all aspects of GA responses. These GA-signaling repressors are nuclear localized and likely function as transcriptional regulators. Recent studies demonstrated that GA, upon binding to its receptor, derepresses its signaling pathway by binding directly to DELLA proteins and targeting them for rapid degraDation via the ubiquitin-proteasome pathway. Therefore, eluciDating the signaling events immediately downstream of DELLA is key to our understanding of how GA controls plant development. Two sets of microarray studies followed by quantitative RT-PCR analysis allowed us to identify 14 early GA-responsive genes that are also early DELLA-responsive in Arabidopsis thaliana seedlings. Chromatin immunoprecipitation provided evidence for in vivo association of DELLA with promoters of eight of these putative DELLA target genes. Expression of all 14 genes was downregulated by GA and upregulated by DELLA. Our study reveals that DELLA proteins play two important roles in GA signaling: (1) they help establish GA homeostasis by direct feedback regulation on the expression of GA biosynthetic and GA receptor genes, and (2) they promote the expression of downstream negative components that are putative transcription factors/regulators or ubiquitin E2/E3 enzymes. In addition, one of the putative DELLA targets, XERICO, promotes accumulation of abscisic acid (ABA) that antagonizes GA effects. Therefore, DELLA may restrict GA-promoted processes by modulating both GA and ABA pathways

Authors: Liming Lai and Xijin Ge
Collection: Literature

Genes (25):
AFP2, ARF19, AT1G05700, AT1G52200, AT1G78170, AT2G07696, AT2G22200, AT2G38640, AT3G51660, AT4G08430, AtHB23, BGAL4, CO, CYP707A3, F8H, GA2OX2, GAI, GH3.3, LSH6, MYB7, RGA1, RGL1, TCP15, TCP9, ZFP5
